TTC23: innate immunity interactions
Curated in InnateDB. Organism: Homo sapiens.

- ALAS1 interacts with TTC23 (physical association). two hybrid, PMID 25416956